A biochemical reaction

Equation
D-Tryptophan + Oxygen <=> N-Formyl-D-kynurenine

Compounds
  Oxygen (C00007, O2)
  D-Tryptophan (C00525, C11H12N2O2)
  N-Formyl-D-kynurenine (C15605, C11H12N2O4)

Substrate-product pairs
  D-Tryptophan / N-Formyl-D-kynurenine (RC00356)

This reaction is D-tryptophan:oxygen 2,3-oxidoreductase (decyclizing).
KEGG reaction R07362

Enzymes
  indoleamine 2,3-dioxygenase (EC 1.13.11.52)

Cross-references
  RHEA: 14192
